Organism: Acinetobacter sp. ADP1
Source: RegPrecise 3
Regulator type: Transcription factor
Regulation mode: repressor
Size: 2 genes in 1 operons
Method: comparative genomics reconstruction; positions are relative to the first gene's start codon

Regulated operons:
- nrdA-nrdB. Sites: TTCCCGTATCTTGTGC at -132 (score 4.8); CCACTAAGTCTTGTGT at -100 (score 4.9). Genes: nrdA (ACIAD0724): Ribonucleotide reductase of class Ia (aerobic), alpha subunit (EC 1.17.4.1); nrdB (ACIAD0722): Ribonucleotide reductase of class Ia (aerobic), beta subunit (EC 1.17.4.1).

Regulon: NrdR regulon
Biological process: Deoxyribonucleotide biosynthesis
Effector: Deoxyribonucleotides
Regulator family: NrdR
Regulator locus tag: ACIAD0246
Regulog: NrdR - Moraxellaceae
